superpathway of gibberellin GA12 biosynthesis

Organisms with evidence: Arabidopsis thaliana col, Cucurbita maxima, Fusarium fujikuroi, Hevea brasiliensis, Oryza sativa, Phaseolus coccineus, Pisum sativum, Spinacia oleracea, Triticum aestivum
Source: MetaCyc
The source copy stores no step order; order and directions below are inferred from shared metabolites.

Reactions in order:
1. geranylgeranyl diphosphate => (-)-ent-copalyl diphosphate (EC 5.5.1.13; 5.5.1.13-RXN)
   enzyme: ent-copalyl diphosphate synthase [Oryza sativa], encoded by CPS1 (Os02g0278700), Cyc2 (Os02g0571100)
   enzyme: ent-kaurene synthase [Physcomitrella patens], encoded by CPS/KS (Pp1s130_5V6.1)
   enzyme: ent-copalyl diphosphate synthase [Zea mays], encoded by AN2 (ZEAMMB73_Zm00001d029648)
   enzyme: ent-copalyl diphosphate synthase [Arabidopsis thaliana], encoded by CPS (At4g02780); located in chloroplast
2. (-)-ent-copalyl diphosphate => diphosphate + ent-kaurene (EC 4.2.3.19; 4.2.3.19-RXN)
   enzyme: ent-kaurene synthase [Zea mays], encoded by TPS1 (GRMZM2G049538)
   enzyme: ent-kaurene synthase, gene not recorded (protein ent-kaurene synthase B)
   enzyme: ent-kaurene synthase [Arabidopsis thaliana], encoded by KS1 (At1g79460); located in chloroplast
   enzyme: ent-kaurene synthase [Cucurbita maxima], encoded by KSB
3. ent-kaurene + oxygen + a reduced [NADPH-hemoprotein reductase] => ent-kaurenol + H2O + an oxidized [NADPH-hemoprotein reductase] (EC 1.14.13.78; 1.14.13.78-RXN)
   enzyme: ent-kaur-16-ene,NADPH:oxygen oxidoreductase (hydroxylating) [Gibberella fujikuroi], encoded by CYP503 (O94142)
   enzyme: ent-kaur-16-ene oxidase [Pisum sativum], encoded by CYP701A10 (Q6XAF4)
4. ent-kaurenol + a reduced [NADPH-hemoprotein reductase] + oxygen => ent-kaurenal + an oxidized [NADPH-hemoprotein reductase] + 2 H2O (EC 1.14.13.78; RXN-5242)
   enzyme: ent-kaur-16-en-19-ol oxidase [Pisum sativum], encoded by CYP701A10 (Q6XAF4)
   enzyme: ent-kaur-16-en-19-ol,NADPH:oxygen oxidoreductase (hydroxylating) [Gibberella fujikuroi], encoded by CYP503 (O94142)
5. ent-kaurenal + a reduced [NADPH-hemoprotein reductase] + oxygen => ent-kaur-16-en-19-oate + an oxidized [NADPH-hemoprotein reductase] + H2O + H+ (EC 1.14.13.78; RXN-7580)
   enzyme: ent-kaur-16-en-19-al oxidase [Pisum sativum], encoded by CYP701A10 (Q6XAF4)
   enzyme: ent-kaur-16-en-19-al,NADPH:oxygen oxidoreductase (hydroxylating) [Gibberella fujikuroi], encoded by CYP503 (O94142)
6. ent-kaur-16-en-19-oate + oxygen + a reduced [NADPH-hemoprotein reductase] => ent-7α-hydroxykaur-16-en-19-oate + H2O + an oxidized [NADPH-hemoprotein reductase] (EC 1.14.13.79; 1.14.13.79-RXN)
   enzyme: ent-kaurenoate monooxygenase [Gibberella fujikuroi], encoded by P450-1 (O74292)
   enzyme: ent-kaurenoate monooxygenase [Arabidopsis thaliana], encoded by KAO1 (At1g05160), KAO2 (At2g32440)
   enzyme: ent-kaurenoate monooxygenase [Pisum sativum], encoded by KAO2 (Q84ZW0), KAO1 (Q84ZW1)
7. ent-7α-hydroxykaur-16-en-19-oate + a reduced [NADPH-hemoprotein reductase] + oxygen => gibberellin A12-aldehyde + an oxidized [NADPH-hemoprotein reductase] + 2 H2O (EC 1.14.13.79; RXN1F-160)
   enzyme: ent-7α-hydroxykaur-16-en-19-oate monooxygenase [Gibberella fujikuroi], encoded by P450-1 (O74292)
   enzyme: ent-7α-hydroxykaur-16-en-19-oate monooxygenase [Arabidopsis thaliana], encoded by KAO1 (At1g05160), KAO2 (At2g32440)
   enzyme: ent-7α-hydroxykaur-16-en-19-oate monooxygenase [Pisum sativum], encoded by KAO2 (Q84ZW0), KAO1 (Q84ZW1)
8. gibberellin A12-aldehyde + a reduced [NADPH-hemoprotein reductase] + oxygen => gibberellin A12 + an oxidized [NADPH-hemoprotein reductase] + H2O + H+ (EC 1.14.13.79; RXN1F-161)
   enzyme: GA12-aldehyde monooxygenase [Gibberella fujikuroi], encoded by P450-1 (O74292)
   enzyme: GA12-aldehyde monooxygenase [Arabidopsis thaliana], encoded by KAO1 (At1g05160), KAO2 (At2g32440)
   enzyme: GA12-aldehyde monooxygenase [Pisum sativum], encoded by KAO2 (Q84ZW0), KAO1 (Q84ZW1)

Genes (13): CPS1, CPS/KS, AN2, Cyc2, CPS, TPS1, KS1, KSB, CYP503, CYP701A10, P450-1, KAO1, KAO2

Identifier: PWY-5053
Pathway class: Gibberellin and Gibberellin Precursor Biosynthesis
Sub-pathways: gibberellin A12 biosynthesis; ent-kaurene biosynthesis I
Linked pathways: geranylgeranyl diphosphate -> geranylgeranyl diphosphate biosynthesis
Expected taxonomic range: Viridiplantae; Fungi

Summary:
This super-pathway provides a global view of the biosynthesis of gibberellin A12, the first gibberellin A, from geranylgeranyl diphosphate. More information concerning the intermediate step of this super-pathway is available: ent-kaurene biosynthesis I and GA12 biosynthesis.
